Ortholog: sulfofucose 1-dehydrogenase
KEGG ortholog K28731
Symbol: sfcH
EC: 1.1.1.444

Reactions catalysed:
- Sulfofucose + NAD+ <=> 6-Deoxy-6-sulfo-D-galactono-1,5-lactone + NADH + H+ (R13611)

Pathways:
- Sulfoquinovose metabolism (map00566)

Functional classification:
- Enzymes > 1. Oxidoreductases > 1.1  Acting on the CH-OH group of donors > 1.1.1  With NAD+ or NADP+ as acceptor > 1.1.1.444  sulfofucose 1-dehydrogenase

Cross-references:
- COG: COG1028

References:
- Stewart AWE et al. Tandem sulfofucolytic-sulfolactate sulfolyase pathway for catabolism of the rare sulfosugar sulfofucose. mBio 16:e0184025 (2025) PMID:40823846
